EC 6.3.2.13, UDP-N-acetylmuramoyl-L-alanyl-D-glutamate---2,6-diaminopimelate ligase (SABIO-RK enzyme)
Other names: UDP-N-acetylmuramoyl-L-alanyl-D-glutamate:meso-2,6-diaminoheptanedioate gamma-ligase (ADP-forming); MurE synthetase [ambiguous]; UDP-N-acetylmuramoyl-L-alanyl-D-glutamate:meso-2,6-diamino-heptanedioate ligase (ADP-forming); UDP-N-acetylmuramoyl-L-alanyl-D-glutamyl-meso-2,6-diaminopimelate synthetase; UDP-N-acetylmuramoylalanyl-D-glutamate---2,6-diaminopimelate ligase
Class: Ligases > Forming carbon-nitrogen bonds > Acid--amino-acid ligases (peptide synthases)

Reactions measured:
- ATP + meso-2,6-Diaminoheptanedioate + UDP-N-acetylmuramoyl-L-alanyl-D-glutamate <-> ADP + Phosphate + UDP-N-acetylmuramoyl-L-alanyl-D-gamma-glutamyl-meso-2,6-diaminopimelate